Pathway figure: Cytotoxicity of nimbolide towards multidrug-resistant tumor cells and hypersensitivity via cellular metabolic modulation
Paper: Cytotoxicity of nimbolide towards multidrug-resistant tumor cells and hypersensitivity via cellular metabolic modulation. Nuha Mahmoud, et al. Oncotarget. 2018 Nov 6;9(87):35762-35779. PMC6254660, Figure 7
Candidate Homo sapiens genes, from OCR of the figure and alias matching: PTEN, MYC, MTOR, PGP, HIF1A

Caption: Nimbolide-mediated P-glycoprotein downregulation is accomplished through targeting PTEN and MYC. PI3K/AKT/mTOR signaling pathway regulates NF-κB translocation and transcriptional activity through IKK phosphorylation. The inhibition of PI3K/AKT/mTOR leads to increasing HIF1α degradation and FoxO1 activation. The latter antagonizes MYC activity and decreases cellular ROS level.
